Enzyme: anthranilate N-benzoyltransferase
EC 2.3.1.144
Class: Transferases > Acyltransferases > Transferring groups other than aminoacyl groups
Systematic name: benzoyl-CoA:anthranilate N-benzoyltransferase

[Reaction]
  benzoyl-CoA + anthranilate = CoA + N-benzoylanthranilate

[Reactions in KEGG]
  Benzoyl-CoA + Anthranilate <=> CoA + N-Benzoylanthranilate (R02453)

[Substrates]
  benzoyl-CoA; anthranilate

[Products]
  CoA; N-benzoylanthranilate

[Comment]
  Cinnamoyl-CoA, 4-coumaroyl-CoA and salicyloyl-CoA can act as donors, but more slowly. Involved in the biosynthesis of phytoalexins.

[Orthologs]
  anthranilate N-benzoyltransferase (HCBT, K23277)

[History]
  EC 2.3.1.144 created 1992

[References]
  Reinhard K and Matern U. The biosynthesis of phytoalexins in Dianthus caryophyllus L. cell cultures: induction of benzoyl-CoA:anthranilate N-benzoyltransferase activity. Arch Biochem Biophys 275:295-301 (1989) PMID:2817901
